DIRAS3 (Homo sapiens): relations recorded in Comparative Toxicogenomics Database
This database curates links between chemicals and genes. Its gene-to-gene pairs are inferred by rule, often only because both genes are linked to the same chemical, so the cited papers may not show a direct effect.

DIRAS3 has its expression controlled by NOG [PMID 27188386].
DIRAS3 is affected by 17beta-estradiol [PMID 20106945, 36828454]; 2-palmitoylglycerol [PMID 37199045]; Archazolid B [PMID 25218289]; Arsenic Trioxide [PMID 26705709]; CGP 52608 [PMID 28238834]; O-methyleugenol [PMID 32234424]; aflatoxin B1 [PMID 20106945]; aristolochic acid A [PMID 33212167]; arsenite(3-) [PMID 23974009]; benzo[a]pyrene [PMID 27901495, 32234424]; bisphenol A [PMID 27685785, 36828454]; butanal [PMID 26079696]; cyclosporin A [PMID 20106945]; dorsomorphin [PMID 27188386]; entinostat [PMID 27188386]; ethanol [PMID 31059573]; fonofos [PMID 22847954]; isotretinoin [PMID 20436886]; lithium chloride [PMID 15711924]; nickel atom [PMID 24768652]; paracetamol [PMID 29067470]; parathion [PMID 22847954]; phenylmercury acetate [PMID 26272509, 27188386]; silicon dioxide [PMID 23806026, 25895662]; sodium arsenite [PMID 25879800, 29301061].
DIRAS3 is affected by sunitinib [PMID 31533062]; temozolomide [PMID 31758290]; terbufos [PMID 22847954]; trichostatin A [PMID 23770000]; valproic acid [PMID 23179753, 25979313, 26272509, 27188386, 29154799]; zearalenone [PMID 36828454].
DIRAS3 is in a complex with RORA.